Organism: Deinococcus radiodurans (strain ATCC 13939 / DSM 20539 / JCM 16871 / CCUG 27074 / LMG 4051 / NBRC 15346 / NCIMB 9279 / VKM B-1422 / R1)

Sub-pathway: O-acetyl-L-homoserine from L-homoserine
Step 1 of 1: Homoserine O-acetyltransferase, gene metXA (DR_0872), UniProt Q9RVZ8, EC 2.3.1.31
  L-homoserine + acetyl-CoA = O-acetyl-L-homoserine + CoA [RHEA:13701]
  Location: Cytoplasm
  Function: Transfers an acetyl group from acetyl-CoA to L-homoserine, forming acetyl-L-homoserine.
  Evidence for the pathway: by sequence model

Pathway: L-methionine biosynthesis via de novo pathway (amino-acid biosynthesis) in Deinococcus radiodurans (strain ATCC 13939 / DSM 20539 / JCM 16871 / CCUG 27074 / LMG 4051 / NBRC 15346 / NCIMB 9279 / VKM B-1422 / R1).
